EC 2.4.2.3, uridine phosphorylase (SABIO-RK enzyme)
Other names: uridine:phosphate alpha-D-ribosyltransferase; pyrimidine phosphorylase; UrdPase; UPH; UPase
Class: Transferases > Glycosyltransferases > Pentosyltransferases

Reactions measured:
- Phosphate + Thymidine <-> Thymine + 2-Deoxy-D-ribose 1-phosphate
- Phosphate + Uridine <-> Uracil + alpha-D-Ribose 1-phosphate
- Phosphate + 2'-Deoxyuridine <-> Uracil + 2-Deoxy-D-ribose 1-phosphate
- Phosphate + Uridine <-> Uracil + D-Ribose 1-phosphate
- Phosphate + Doxifluridine <-> 5-FU + 5-Deoxy-D-ribose 1-phosphate
- Phosphate + 5-Fluorouridine <-> D-Ribose 1-phosphate + 5-FU
- Phosphate + 5-Fluorodeoxyuridine <-> 2-Deoxy-D-ribose 1-phosphate + 5-FU